Kinetic measurements of one enzymatic reaction
Bacillus subtilis: Acting on polysaccharides (EC 4.2.2), yesW (O31526). Source: Plant cell wall degradation by saprophytic Bacillus subtilis strains: gene clusters responsible for rhamnogalacturonan depolymerization (PMID 17449691).
  forward direction; recombinant; pH 7.5, 30 °C; Km(Rhamnogalacturonan I) 0.35 mg/ml, concentration(Rhamnogalacturonan I) 0 to 0.5 mg/ml, Vmax 0.008517 katal g^-1
Bacillus subtilis: Acting on polysaccharides (EC 4.2.2), yesX (O31527). Source: Plant cell wall degradation by saprophytic Bacillus subtilis strains: gene clusters responsible for rhamnogalacturonan depolymerization (PMID 17449691).
  forward direction; recombinant; pH 7.5, 30 °C; Vmax 0.0001883 katal g^-1, concentration(Rhamnogalacturonan I) 0 to 0.5 mg/ml, Km(Rhamnogalacturonan I) 1.9 mg/ml

Reaction: Rhamnogalacturonan I <-> Disaccharide (SABIO-RK)